PTSH-MONOMER (cpd29532) in ModelSEED biochemistry

formula C6H9N3OR2, charge 2; SMILES *[NH2+][C@@H](Cc1c[nH]c[nH+]1)C(*)=O

MetaCyc PTSH-MONOMER

Formed in:
- H+ + Glycerone + PTSH-PHOSPHORYLATED <=> Glycerone-phosphate + PTSH-MONOMER (rxn42033)
Consumed in:
- PTSH-MONOMER + PTSI-PHOSPHORYLATED <=> PTSH-PHOSPHORYLATED + PTSI-MONOMER (rxn28785)